Kinetic measurements of one enzymatic reaction
Oryctolagus cuniculus: cholest-5-ene-3beta,7alpha-diol 3beta-dehydrogenase (EC 1.1.1.181). Source: Purification and properties of a 3 beta-hydroxy-delta 5-C27-steroid oxidoreductase from rabbit liver microsomes (PMID 6937465).
  forward direction; tissue liver; rate law Michaelis-Menten; pH 7.5, 37 °C; concentration(7alpha-Hydroxycholesterol) 5e-05 M, Vmax 5.167e-06 mol s^-1 g^-1, Km(7alpha-Hydroxycholesterol) 4.5e-05 M, concentration(NAD+) 0.0005 M
Sus scrofa: steroid Delta-isomerase (EC 1.1.1.145 5.3.3.1), HSD3B (Q9N119). Source: Purification of a 3beta-hydroxy-delta5-C27-steroid dehydrogenase from pig liver microsomes active in major and alternative pathways of bile acid biosynthesis (PMID 8702847).
  forward direction; tissue liver; rate law Michaelis-Menten; pH 7.4, 37 °C; concentration(NAD+) 0.0015 M, concentration(unknown compound) 2.5e-05 mg/ml, concentration(7alpha-Hydroxycholesterol) 0 to 1e-06 M, Vmax 2.482e-05 mol s^-1 g^-1, Km(7alpha-Hydroxycholesterol) 3e-07 M

Reaction: NAD+ + 7alpha-Hydroxycholesterol <-> NADH + H+ + 7alpha-Hydroxycholest-4-en-3-one (SABIO-RK)